# GATA1 (GATA binding protein 1)

Organism: Homo sapiens
Source: OmniPath curated transcription factor targets

Targets, with the resources that list them (311):
- FUT6: ENCODE-distal
- GFI1B: CollecTRI, DoRothEA, DoRothEA-A, ExTRI, HTRI, HTRIdb, NTNU.Curated, SIGNOR, TRRUST; PMID 15280509, 16177182, 19522008, 19965638, 20564185
- TAL1: ARACNe-GTEx, CollecTRI, DoRothEA, ExTRI, GEREDB, HOCOMOCO, JASPAR, NTNU.Curated, SIGNOR, TFactS, TRRUST; PMID 1396592, 7632958, 7678994, 8058326, 9786909
- H4C9: ENCODE-proximal
- BDKRB1 (bradykinin receptor B1): CollecTRI, DoRothEA, TRRUST; PMID 10842322
- FGL1: ENCODE-distal
- BACE1: CollecTRI, DoRothEA, ExTRI, JASPAR, NTNU.Curated, TFactS, TRRUST; PMID 12815710
- NFE2L2: ENCODE-proximal
- GYPA: CollecTRI, ENCODE-proximal, ExTRI, NTNU.Curated; PMID 14749362
- GNAZ: ENCODE-proximal
- DACH1 (dachshund family transcription factor 1): CollecTRI, DoRothEA, ExTRI, NTNU.Curated, TRRUST; PMID 22902925
- NAPEPLD: ENCODE-proximal
- MTHFR: ENCODE-proximal
- IFNG: CollecTRI, DoRothEA, NTNU.Curated, TRRUST; PMID 12836278
- HBG1: CollecTRI, DoRothEA, DoRothEA-A, ExTRI, HTRI, HTRIdb, NTNU.Curated, SIGNOR, TRRUST; PMID 12567445, 12609092, 1379347, 16200778, 1688723, 18443038, 19114560, 19447160 and 9 more
- SLC4A1: ENCODE-proximal
- ZFPM1: ENCODE-proximal
- GCDH: ENCODE-proximal
- HK1 (hexokinase 1): DoRothEA, ENCODE-proximal, ReMap
- TANGO2: ENCODE-proximal
- ARF4: ENCODE-proximal
- SDF2L1: ENCODE-proximal
- TTC32: ENCODE-proximal
- H2AC17: ENCODE-proximal
- ITGA2B: ARACNe-GTEx, CollecTRI, DoRothEA, SIGNOR, TRRUST; PMID 17725493, 8408012
- GSTA4: ENCODE-proximal
- STOM: ENCODE-proximal
- SLC40A1: DoRothEA, ENCODE-proximal, HOCOMOCO, ReMap
- LCOR: ENCODE-proximal
- SEMG1: CollecTRI, DoRothEA, TRRUST; PMID 18602691
- TMBIM1: ENCODE-proximal
- LBR: ENCODE-proximal
- TOPORS: ENCODE-proximal
- RAB34: ENCODE-distal
- DNASE2: ENCODE-proximal
- ETV4: ENCODE-distal
- CFLAR: ENCODE-proximal
- CDA: CollecTRI, DoRothEA, ExTRI, NTNU.Curated, TRRUST; PMID 14744791
- SVBP: ENCODE-proximal
- SLC6A9: ENCODE-proximal
- CALM2: ENCODE-proximal
- CENPL: ENCODE-proximal
- MYO7A: ENCODE-distal
- BST2: CollecTRI, DoRothEA, ExTRI, NTNU.Curated, TRRUST; PMID 16249385
- CDC27 (cell division cycle 27): ENCODE-proximal
- PCED1B: ENCODE-proximal
- PRR5 (proline rich 5): ENCODE-proximal
- CCDC116: ENCODE-proximal
- NR0B2: CollecTRI, ENCODE-distal, NTNU.Curated; PMID 12842887
- GPX2: ENCODE-distal
- AHSP: ARACNe-GTEx, CollecTRI, DoRothEA, ENCODE-proximal, ExTRI, HTRI, HTRIdb, NTNU.Curated; PMID 16186125, 21232177
- ZSCAN31 (zinc finger and SCAN domain containing 31): ENCODE-proximal
- APEH: ENCODE-proximal
- GYPE: ENCODE-proximal
- ETFDH: ENCODE-proximal
- LYL1 (LYL1 basic helix-loop-helix family member): ENCODE-proximal
- NFIA: DoRothEA, ENCODE-proximal, ReMap
- FABP3 (fatty acid binding protein 3): ENCODE-distal
- EBI3: ENCODE-distal
- NAA38: ENCODE-proximal
- H2BC15: ENCODE-proximal
- ZNF451: ENCODE-proximal
- EPS15: ENCODE-proximal
- LIPC: ENCODE-distal
- IRF2BP2: ENCODE-proximal
- BCL2L1: CollecTRI, DoRothEA, ExTRI, HTRI, HTRIdb, NTNU.Curated; PMID 10381501, 17420275
- LMO2: DoRothEA, ENCODE-proximal, ReMap
- ELOVL2: ENCODE-distal
- APOH: ENCODE-distal
- ETFB (electron transfer flavoprotein subunit beta): ENCODE-distal
- CD7: ENCODE-distal
- SLC25A37 (solute carrier family 25 member 37): CollecTRI, ENCODE-proximal, ExTRI, NTNU.Curated; PMID 21248200
- RUNX1: CollecTRI, DoRothEA, ReMap, TRRUST; PMID 16628190
- BRCA1: ENCODE-distal
- FXYD1: ENCODE-distal
- SDE2: ENCODE-proximal
- MYC: CollecTRI, DoRothEA, ExTRI, HTRI, HTRIdb, NTNU.Curated; PMID 12832487, 19522008, 24336126
- PBXIP1 (PBX homeobox interacting protein 1): CollecTRI, DoRothEA, TRRUST; PMID 22187427
- AGGF1: CollecTRI, DoRothEA, DoRothEA-A, ExTRI, GEREDB, HTRI, HTRIdb, NTNU.Curated, SIGNOR, TRRUST; PMID 19556247
- TFRC: ENCODE-proximal
- CCL14 (C-C motif chemokine ligand 14): ENCODE-distal
- CCR3: CollecTRI, DoRothEA, DoRothEA-A, ExTRI, GEREDB, HTRI, HTRIdb, NTNU.Curated, TRRUST; PMID 21041734, 22217447
- H2AC7: ENCODE-proximal
- YPEL4: ENCODE-proximal
- SULT1A4: ENCODE-distal
- MTTP: ENCODE-distal
- NKD1: ENCODE-distal
- ADH6: ENCODE-distal
- OPTN (optineurin): ENCODE-distal
- USP15: DoRothEA, ENCODE-proximal, ReMap
- MUC1: CollecTRI, DoRothEA, TRRUST; PMID 17078870
- GATA2: CollecTRI, ExTRI, GEREDB, NTNU.Curated, SIGNOR; PMID 12432220, 14695898, 19114560, 20670937, 21853041
- PPP1R15A: ENCODE-proximal
- GLRX5: ENCODE-proximal
- GSTO1: ENCODE-proximal
- COX7C: ENCODE-proximal
- ZXDC: CollecTRI, DoRothEA, HTRI, HTRIdb; PMID 19735555
- NFE2: ARACNe-GTEx, CollecTRI, DoRothEA, DoRothEA-A, ENCODE-proximal, HOCOMOCO, HTRI, HTRIdb, TRRUST; PMID 16648487, 20564185
- SGK1 (serum/glucocorticoid regulated kinase 1): ENCODE-distal
- GTPBP1: ENCODE-proximal
- JUNB: ENCODE-proximal
- TESC: ENCODE-distal
- PKLR: CollecTRI, ENCODE-proximal, ExTRI, NTNU.Curated; PMID 8449904
- HINT1: ENCODE-proximal
- MOB1B: ENCODE-proximal
- GSE1: DoRothEA, ENCODE-proximal, ReMap
- CLCN3: DoRothEA, ENCODE-proximal, ReMap
- GATA1: CollecTRI, DoRothEA, ENCODE-proximal, ExTRI, NTNU.Curated, SIGNOR, TFactS, TRRUST; PMID 12432220, 16492768, 17628529, 18250154, 20216212, 20542454, 8502237, 8585944
- TSPO2: ENCODE-proximal
- IL1RN: ENCODE-distal
- MOGAT2: ENCODE-distal
- RAB36 (RAB36, member RAS oncogene family): ENCODE-proximal
- CAT: ENCODE-proximal
- FECH: ENCODE-proximal
- FUT5: ENCODE-distal
- FCER1A: CollecTRI, DoRothEA, ExTRI, NTNU.Curated, Pavlidis2021, SIGNOR, TRRUST; PMID 11971001, 24639354
- ACKR1: ENCODE-proximal
- BCR: DoRothEA, ENCODE-proximal, ReMap
- IGSF1: ENCODE-distal
- PTGFR: CollecTRI, DoRothEA, TRRUST; PMID 14746914
- LBH: ENCODE-distal
- RHBDD1: ENCODE-proximal
- TFR2: ENCODE-proximal
- HBA1: ARACNe-GTEx, CollecTRI, DoRothEA, ExTRI, NTNU.Curated, TRRUST; PMID 12609092, 15215894, 17196618, 18655188, 1990287, 20564185, 21220744, 2233727 and 1 more
- MINPP1: ENCODE-proximal
- RSPH14: ENCODE-proximal
- CEBPA: CollecTRI, DoRothEA, SIGNOR, TRRUST; PMID 19825991
- SACK1A: ENCODE-proximal
- HLF: ENCODE-distal
- PRG2: CollecTRI, DoRothEA, ExTRI, NTNU.Curated, TFactS, TRRUST; PMID 10438731, 12202480, 9558404
- MYNN (myoneurin): ENCODE-proximal
- CBFB: CollecTRI, DoRothEA, ExTRI, NTNU.Curated, SIGNOR, TRRUST; PMID 19825991
- SEC22B: ENCODE-proximal
- RSAD2: ENCODE-proximal
- CPEB4: DoRothEA, ENCODE-proximal, ReMap
- PF4: ARACNe-GTEx, CollecTRI, DoRothEA, ExTRI, GEREDB, NTNU.Curated, TRRUST; PMID 12609849, 12732210, 16141689, 8288642, 9874259
- MST1: ENCODE-distal, ENCODE-proximal
- RNASE2: CollecTRI, DoRothEA, HTRI, HTRIdb; PMID 19279013
- SLC11A2: ENCODE-proximal
- CISH: ENCODE-proximal
- CPN2: ENCODE-distal
- AMPD3: DoRothEA, ENCODE-proximal, ReMap
- EPB41: ENCODE-proximal
- FLI1: CollecTRI, DoRothEA, HOCOMOCO, SIGNOR, TRRUST; PMID 10523830
- BTG2 (BTG anti-proliferation factor 2): ENCODE-proximal
- SPTA1: CollecTRI, ENCODE-proximal, SIGNOR; PMID 10037687
- AQP10: ENCODE-proximal
- RCL1: DoRothEA, ENCODE-proximal, ReMap
- ISM2: ENCODE-distal
- AIRIM: ENCODE-proximal
- P2RX6: ENCODE-proximal
- H2BC17: ENCODE-proximal
- ABCB4: ENCODE-distal
- TRIM5 (tripartite motif containing 5): ENCODE-proximal
- HYAL1: ENCODE-distal
- EPB42: CollecTRI, ENCODE-proximal, ExTRI, NTNU.Curated, TFactS; PMID 10395794
- AKR1C1: ENCODE-distal
- NBAS: DoRothEA, ENCODE-proximal, ReMap
- QKI (QKI, KH domain containing RNA binding): DoRothEA, ENCODE-distal, ReMap
- PABIR3: ENCODE-proximal
- PRODH2: ENCODE-distal
- TIMM10: ENCODE-proximal
- AGT: ENCODE-distal
- ABCB10: ENCODE-proximal
- COL9A3: ENCODE-distal
- H2AX: ENCODE-proximal
- KEL: ENCODE-proximal
- BACH1: CollecTRI, DoRothEA, TRRUST; PMID 16492768
- ASCC2 (activating signal cointegrator 1 complex subunit 2): ENCODE-proximal
- PI4KA: ENCODE-proximal
- SULT2A1: CollecTRI, ENCODE-distal, TRRUST; PMID 22865859
- HEMGN (hemogen): ARACNe-GTEx, CollecTRI, DoRothEA, ENCODE-proximal, ExTRI, NTNU.Curated, TRRUST; PMID 18599389, 20564185
- SULT1A2: ENCODE-distal
- NPL: ENCODE-proximal
- FIS1: ENCODE-proximal
- RFESD: ENCODE-proximal
- CD36: DoRothEA, ENCODE-proximal, ReMap
- ZNF526: ENCODE-proximal
- PTGS1: ENCODE-distal
- FTH1: ENCODE-proximal
- TOP3B: ENCODE-proximal
- SP5: ENCODE-distal
- BLVRB: ENCODE-proximal
- PRKAB1: ENCODE-proximal
- ASIC4: DoRothEA, ORegAnno; PMID 22951020
- GP9: CollecTRI, DoRothEA, ExTRI, NTNU.Curated, SIGNOR, TRRUST; PMID 11418466, 12724402, 15466856, 20564185
- COPS5: CollecTRI, DoRothEA, ExTRI, IntAct, NTNU.Curated, Pavlidis2021, TRRUST; PMID 21689417
- CBLL1: ENCODE-proximal
- GPRC5C: ENCODE-distal
- CES1: ENCODE-distal
- STK11: ENCODE-proximal
- TCF12: DoRothEA, ENCODE-distal, ReMap
- PLEKHA4: ENCODE-proximal
- ZNF268: CollecTRI, DoRothEA, ExTRI, NTNU.Curated, SIGNOR, TRRUST; PMID 22235304
- YDJC: ENCODE-proximal
- PDZK1IP1: ENCODE-proximal
- GP1BB: CollecTRI, DoRothEA, ENCODE-proximal, TRRUST; PMID 11418466, 8703016
- NDFIP1: ENCODE-proximal
- GNB1L: ENCODE-proximal
- MPL (MPL proto-oncogene, thrombopoietin receptor): CollecTRI, DoRothEA, ExTRI, NTNU.Curated, SIGNOR, TRRUST; PMID 11012226, 15466856, 8639837, 9427697
- USP6NL: DoRothEA, ENCODE-proximal, HOCOMOCO, ReMap
- DICER1: CollecTRI, DoRothEA, ExTRI, NTNU.Curated, TRRUST; PMID 23426981
- ERMAP: ENCODE-proximal
- ELOF1 (elongation factor 1): ENCODE-proximal
- SOAT2: ENCODE-distal
- SLC39A8: DoRothEA, ENCODE-proximal, ReMap
- TRIM50: ENCODE-distal
- CYBB: CollecTRI, DoRothEA, DoRothEA-A, HTRI, HTRIdb, SIGNOR, TRRUST; PMID 10734088
- GP6: CollecTRI, DoRothEA, ExTRI, HOCOMOCO, NTNU.Curated, SIGNOR, TRRUST; PMID 12359731, 12377757
- PPOX (protoporphyrinogen oxidase): CollecTRI, DoRothEA, ENCODE-proximal, GEREDB, HOCOMOCO, TRRUST; PMID 17364814, 18191920
- H2BC6: ENCODE-proximal
- F13A1: CollecTRI, DoRothEA, TFactS, TRRUST; PMID 10037697
- QRFP: ENCODE-proximal
- G6PC1: ENCODE-distal
- SMAD1 (SMAD family member 1): CollecTRI, DoRothEA, TRRUST; PMID 22036566
- SLC14A1: ENCODE-proximal
- GCNT2: ENCODE-proximal
- ART4 (ADP-ribosyltransferase 4 (inactive) (Dombrock blood group)): ENCODE-proximal
- HBD: CollecTRI, ENCODE-proximal, ExTRI, NTNU.Curated; PMID 1515647, 21220744
- SNAP29: ENCODE-proximal
- GYPB: CollecTRI, DoRothEA, ENCODE-proximal, ExTRI, NTNU.Curated, TRRUST; PMID 1396593, 8634425
- TGIF1: ENCODE-proximal
- CALR: ENCODE-proximal
- LAMC3: ENCODE-proximal
- FOXO3: DoRothEA, ENCODE-proximal, ReMap
- HBE1: CollecTRI, DoRothEA, ExTRI, GEREDB, NTNU.Curated, TRRUST; PMID 7882983, 8423810, 9553070
- H3C3: ENCODE-proximal
- SLC30A6: ENCODE-proximal
- ALAS2: ARACNe-GTEx, CollecTRI, DoRothEA, ExTRI, NTNU.Curated, TFactS, TRRD, TRRUST; PMID 2050125, 23935018
- FDPS: ENCODE-proximal
- FURIN: CollecTRI, DoRothEA, JASPAR, TRRUST; PMID 12411321
- UCP3: ENCODE-proximal
- RFT1 (RFT1 glycolipid translocator homolog): ENCODE-proximal
- GALC: ENCODE-proximal
- HERC1: DoRothEA, ENCODE-proximal, HOCOMOCO, ReMap
- CASS4: ENCODE-proximal
- SULT1A1: ENCODE-distal
- FIBCD1: ENCODE-proximal
- HAMP: ENCODE-distal
- TBXA2R: CollecTRI, DoRothEA, DoRothEA-A, ExTRI, HTRI, HTRIdb, NTNU.Curated, TRRUST; PMID 18698092
- SPI1: CollecTRI, DoRothEA, ExTRI, GEREDB, NTNU.Curated, TRRUST; PMID 10753833, 19491391
- SLC2A1: ENCODE-proximal
- UROD: ENCODE-proximal
- ATG4C (autophagy related 4C cysteine peptidase): ENCODE-proximal
- CA5A: ENCODE-distal
- LYZ: ENCODE-distal
- STAT5A: ENCODE-distal
- ANK1: ARACNe-GTEx, DoRothEA, ENCODE-proximal, ReMap
- H1-5: ENCODE-proximal
- LGALS3: ENCODE-proximal
- RESF1: ENCODE-proximal
- EPO (erythropoietin): CollecTRI, DoRothEA, DoRothEA-A, ExTRI, GEREDB, HTRI, HTRIdb, NTNU.Curated, TFactS, TRRUST; PMID 16471262, 8288642, 8677751
- GPR162: CollecTRI, DoRothEA, HTRI, HTRIdb; PMID 19735555
- SAMD4A: ENCODE-proximal
- GLB1: ENCODE-proximal
- NOTUM (notum, palmitoleoyl-protein carboxylesterase): ENCODE-distal
- XPO7: DoRothEA, ENCODE-proximal, HOCOMOCO, ReMap
- DPYSL2: CollecTRI, DoRothEA, TRRUST; PMID 15207709
- SRSF1: ENCODE-proximal
- DPEP1: ENCODE-distal
- ANKRD30BL: ENCODE-proximal
- RTL10: ENCODE-proximal
- TRIM10: ENCODE-proximal
- NEK6: ENCODE-distal
- CLK3: ENCODE-proximal
- TENT5C: ENCODE-proximal
- LRRC32: ENCODE-distal
- TLCD4: ENCODE-proximal
- ABCF3: ENCODE-proximal
- MFSD2B: ENCODE-proximal
- AIF1L: ENCODE-proximal
- IL33R: ARACNe-GTEx, CollecTRI, DoRothEA, ExTRI, NTNU.Curated, TRRUST; PMID 22865859
- MAN2A2 (mannosidase alpha class 2A member 2): ENCODE-proximal
- HPN: ENCODE-distal
- CLCN6: ENCODE-proximal
- WT1 (WT1 transcription factor): CollecTRI, DoRothEA, DoRothEA-A, ExTRI, GEREDB, HTRI, HTRIdb, NTNU.Curated, Pavlidis2021, TRRUST; PMID 10360378, 12513776, 19212333, 7890725, 8683991, 9259412
- ZMYND8: ENCODE-proximal
- MAP1LC3B2: ENCODE-proximal
- LTBP4: CollecTRI, DoRothEA, ExTRI, NTNU.Curated, TRRUST; PMID 23741501
- CR1L: ENCODE-proximal
- BSG: ENCODE-proximal
- CPOX: CollecTRI, ENCODE-proximal, ExTRI, GEREDB, NTNU.Curated; PMID 16483317, 9168923
- C4orf46 (chromosome 4 open reading frame 46): ENCODE-proximal
- RHAG: CollecTRI, ENCODE-proximal, TFactS
- ITPR1: DoRothEA, ENCODE-distal, ReMap
- ABCC5: ENCODE-proximal
- NUP214: DoRothEA, ENCODE-proximal, ReMap
- GNAS (GNAS complex locus): CollecTRI, DoRothEA, GEREDB, TRRUST; PMID 11418466
- QSOX1: ENCODE-distal
- ICAM4: ENCODE-proximal
- DNAJB2: ENCODE-proximal
- SEPTIN5: ENCODE-proximal
- GYPC: ENCODE-proximal
- PPM1F: ENCODE-proximal
- HLTF: ENCODE-proximal
- ARVCF: ENCODE-proximal
- MAD2L1BP (MAD2L1 binding protein): ENCODE-proximal
- DARS2: ENCODE-proximal
- KLF3: ENCODE-proximal
- TRIM15 (tripartite motif containing 15): ENCODE-proximal
- SLC25A21: ENCODE-proximal
- HBB: ARACNe-GTEx, CollecTRI, DoRothEA, DoRothEA-A, ENCODE-proximal, ExTRI, HTRI, HTRIdb, NTNU.Curated, ORegAnno, TRRUST; PMID 12193659, 12379744, 12556492, 12556498, 14695898, 15358512, 1559609, 15833715 and 8 more
- AOC3: ENCODE-distal
- KLF1: ARACNe-GTEx, CollecTRI, DoRothEA, ENCODE-proximal, ExTRI, NTNU.Curated, SIGNOR, TFactS, TRRUST; PMID 18487511, 20564185, 8195185
- PITHD1: ENCODE-proximal
- H2AC8 (H2A clustered histone 8): ENCODE-proximal
- CA1: CollecTRI, ENCODE-proximal, ExTRI, NTNU.Curated; PMID 22609543
- CDC6: CollecTRI, DoRothEA, ExTRI, NTNU.Curated, TRRUST; PMID 22871742
- HMBS: CollecTRI, ENCODE-proximal, GEREDB; PMID 8413301
- EPOR: CollecTRI, DoRothEA, ExTRI, GEREDB, NTNU.Curated, TFactS, TRRUST; PMID 1312671, 1560536, 16274927, 16471262, 1650452, 17196618, 18469073, 23577103 and 3 more
- RAD23A: ENCODE-proximal
